Organism: Dinoroseobacter shibae (strain DSM 16493 / NCIMB 14021 / DFL 12)

Sub-pathway: protein N(6)-(lipoyl)lysine from octanoyl-[acyl-carrier-protein]
Step 1 of 2: Octanoyltransferase, gene lipB (Dshi_2381), UniProt A8LRT6, EC 2.3.1.181
  octanoyl-[ACP] + L-lysyl-[protein] = N(6)-octanoyl-L-lysyl-[protein] + holo-[ACP] + H(+) [RHEA:17665]
  Location: Cytoplasm
  Evidence for the pathway: by sequence model

Pathway: protein lipoylation via endogenous pathway (protein modification) in Dinoroseobacter shibae (strain DSM 16493 / NCIMB 14021 / DFL 12).
